Data on one enzyme class from the literature (BRENDA)

Perraud, Q.; Moynie, L.; Gasser, V.; Munier, M.; Godet, J.; Hoegy, F.; Mely, Y.; Mislin, G.L.A.; Naismith, J.H.; Schalk, I.J. A key role for the periplasmic PfeE esterase in iron acquisition via the siderophore enterobactin in Pseudomonas aeruginosa (2018), ACS Chem. Biol., 13, 2603-2614 .
Organisms: Pseudomonas aeruginosa
Natural substrates and products: iron(III)-enterobactin + 3 H2O -> iron(III)-N-(2,3-dihydroxybenzoyl)-L-serine complex + 2 N-(2,3-dihydroxybenzoyl)-L-serine (overall reaction); iron(III)-enterobactin + H2O -> iron(III)-N-(2,3-dihydroxybenzoyl)-L-serine trimer complex + N-(2,3-dihydroxybenzoyl)-L-serine; iron(III)-N-(2,3-dihydroxybenzoyl)-L-serine dimer complex + H2O -> iron(III)-N-(2,3-dihydroxybenzoyl)-L-serine complex + N-(2,3-dihydroxybenzoyl)-L-serine; iron(III)-N-(2,3-dihydroxybenzoyl)-L-serine trimer complex + H2O -> iron(III)-N-(2,3-dihydroxybenzoyl)-L-serine dimer complex + N-(2,3-dihydroxybenzoyl)-L-serine; salmochelin S4 + H2O -> salmochelin S2
Localisation: periplasm
Subunits: monomer (1 * 29000, SEC-MALS analysis)

OBrien, I.; Cox, G.; Gibson, F. Enterochelin hydrolysis and iron metabolism in Escherichia coli (1971), Biochim. Biophys. Acta, 237, 537-549 .
Organisms: Escherichia coli
Natural substrates and products: iron(III)-enterobactin + 3 H2O -> iron(III)-N-(2,3-dihydroxybenzoyl)-L-serine complex + 2 N-(2,3-dihydroxybenzoyl)-L-serine (overall reaction); iron(III)-enterobactin + H2O -> iron(III)-N-(2,3-dihydroxybenzoyl)-L-serine trimer complex + N-(2,3-dihydroxybenzoyl)-L-serine; iron(III)-N-(2,3-dihydroxybenzoyl)-L-serine dimer complex + H2O -> iron(III)-N-(2,3-dihydroxybenzoyl)-L-serine complex + N-(2,3-dihydroxybenzoyl)-L-serine; iron(III)-N-(2,3-dihydroxybenzoyl)-L-serine trimer complex + H2O -> iron(III)-N-(2,3-dihydroxybenzoyl)-L-serine dimer complex + N-(2,3-dihydroxybenzoyl)-L-serine
Inhibitors (-): enzymatic activity is not inhibited by the inclusion of 1 mM iron (Fe2+ or Fe3+) in the assay system
Expression: down-regulated (enzyme activity is repressed by iron in the growth medium)

Greenwood, K.; Luke, R. Enzymatic hydrolysis of enterochelin and its iron complex in Escherichia coli K-12. Properties of enterochelin esterase (1978), Biochim. Biophys. Acta, 525, 209-218 .
Organisms: Escherichia coli
Natural substrates and products: diglucosyl-enterobactin + H2O -> diglucosyl-(2,3-dihydroxybenzoylserine)3; enterobactin + H2O -> N-(2,3-dihydroxybenzoyl)-L-serine trimer (free enterobactin is hydrolysed approx. 2.5times faster than ferric-enterobactin); iron(III)-enterobactin + 3 H2O -> iron(III)-N-(2,3-dihydroxybenzoyl)-L-serine complex + 2 N-(2,3-dihydroxybenzoyl)-L-serine (overall reaction); iron(III)-enterobactin + H2O -> iron(III)-N-(2,3-dihydroxybenzoyl)-L-serine trimer complex + N-(2,3-dihydroxybenzoyl)-L-serine; iron(III)-N-(2,3-dihydroxybenzoyl)-L-serine dimer complex + H2O -> iron(III)-N-(2,3-dihydroxybenzoyl)-L-serine complex + N-(2,3-dihydroxybenzoyl)-L-serine; iron(III)-N-(2,3-dihydroxybenzoyl)-L-serine trimer complex + H2O -> iron(III)-N-(2,3-dihydroxybenzoyl)-L-serine dimer complex + N-(2,3-dihydroxybenzoyl)-L-serine; monoglucosyl-enterobactin + H2O -> monoglucosyl-(2,3-dihydroxybenzoylserine)3; triglucosyl-enterobactin + H2O -> triglucosyl-(2,3-dihydroxybenzoylserine)3
Inhibitors (-): N-ethylmaleimide
Thermal stability: 37 °C (the enzyme is rapidly inactivated at 37°C)
Stability: the enzyme activity is stabilized in the presence of ferric-enterochelin, enterochelin, dithiothreitol or certain protein fractions
Purification: DEAE-Sephadex gel filtration

Winkelmann, G.; Cansier, A.; Beck, W.; Jung, G. HPLC separation of enterobactin and linear 2,3-dihydroxybenzoylserine derivatives a study on mutants of Escherichia coli defective in regulation (fur), esterase (fes) and transport (fepA) (1994), Biometals, 7, 149-154 .
Organisms: Escherichia coli

Curci, N.; Strazzulli, A.; De Lise, F.; Iacono, R.; Maurelli, L.; Dal Piaz, F.; Cobucci-Ponzano, B.; Moracci, M. Identification of a novel esterase from the thermophilic bacterium Geobacillus thermodenitrificans NG80-2 (2019), Extremophiles, 23, 407-419 .
Organisms: Geobacillus thermodenitrificans, Geobacillus thermodenitrificans NG80-2
Natural substrates and products: iron(III)-enterobactin + 3 H2O -> iron(III)-N-(2,3-dihydroxybenzoyl)-L-serine complex + 2 N-(2,3-dihydroxybenzoyl)-L-serine (overall reaction) [Geobacillus thermodenitrificans, Geobacillus thermodenitrificans NG80-2]; iron(III)-enterobactin + H2O -> iron(III)-N-(2,3-dihydroxybenzoyl)-L-serine trimer complex + N-(2,3-dihydroxybenzoyl)-L-serine [Geobacillus thermodenitrificans]; iron(III)-N-(2,3-dihydroxybenzoyl)-L-serine dimer complex + H2O -> iron(III)-N-(2,3-dihydroxybenzoyl)-L-serine complex + N-(2,3-dihydroxybenzoyl)-L-serine [Geobacillus thermodenitrificans]; iron(III)-N-(2,3-dihydroxybenzoyl)-L-serine trimer complex + H2O -> iron(III)-N-(2,3-dihydroxybenzoyl)-L-serine dimer complex + N-(2,3-dihydroxybenzoyl)-L-serine [Geobacillus thermodenitrificans]
Substrates and products: 4-nitrophenyl acetate + H2O -> 4-nitrophenol + acetate (best substrate) [Geobacillus thermodenitrificans, Geobacillus thermodenitrificans NG80-2]; 4-nitrophenyl butyrate + H2O -> 4-nitrophenol + butyrate [Geobacillus thermodenitrificans, Geobacillus thermodenitrificans NG80-2]; 4-nitrophenyl caprylate + H2O -> 4-nitrophenol + caprylate [Geobacillus thermodenitrificans, Geobacillus thermodenitrificans NG80-2]; no activity with 4-nitrophenyl laurate, bacillibactin and enterobactin [Geobacillus thermodenitrificans, Geobacillus thermodenitrificans NG80-2]
Cofactors: the enzyme does not require cofactors for its activity [Geobacillus thermodenitrificans]
Metals and ions: Mn2+ (about 110% activity at 10 mM) [Geobacillus thermodenitrificans]; not influenced by Ca2+ and Mg2+ [Geobacillus thermodenitrificans]; Na+ (about 110% activity at 10 mM) [Geobacillus thermodenitrificans]
Activators (+): 2-mercaptoethanol (about 160% activity at 10 mM) [Geobacillus thermodenitrificans]; dithiothreitol (about 140% activity at 1 mM) [Geobacillus thermodenitrificans]; EDTA (about 125% activity at 1 mM) [Geobacillus thermodenitrificans]; n-hexane (about 140% activity at 30% (v/v)) [Geobacillus thermodenitrificans]; Triton X-100 (about 150% activity at 10 mM) [Geobacillus thermodenitrificans]
Inhibitors (-): acetone (about 60% residual activity at 30% (v/v)) [Geobacillus thermodenitrificans]; acetonitrile (about 30% residual activity at 10% (v/v)) [Geobacillus thermodenitrificans]; chloroform (about 40% residual activity at 30% (v/v)) [Geobacillus thermodenitrificans]; Cu2+ (about 70% residual activity at 10 mM) [Geobacillus thermodenitrificans]; dimethylformamide (about 50% residual activity at 10% (v/v)) [Geobacillus thermodenitrificans]; DMSO (about 60% residual activity at 30% (v/v)) [Geobacillus thermodenitrificans]; ethanol (about 40% residual activity at 30% (v/v)) [Geobacillus thermodenitrificans]; Fe2+ (about 70% residual activity at 10 mM) [Geobacillus thermodenitrificans]; K+ (about 70% residual activity at 10 mM) [Geobacillus thermodenitrificans]; methanol (about 50% residual activity at 30% (v/v)) [Geobacillus thermodenitrificans]; EDTA has no inhibiting effect [Geobacillus thermodenitrificans]; n-butanol (about 30% residual activity at 10% (v/v)) [Geobacillus thermodenitrificans]; phenylmethylsulfonyl fluoride (about 25% residual activity at 1 mM) [Geobacillus thermodenitrificans]; propan-2-ol (about 30% residual activity at 10% (v/v)) [Geobacillus thermodenitrificans]; SDS (about 60% residual activity at 10 mM) [Geobacillus thermodenitrificans]; Zn2+ (about 70% residual activity at 10 mM) [Geobacillus thermodenitrificans]
KM: 0.005 mM for 4-nitrophenyl caprylate (at pH 7.5 and 55°C) [Geobacillus thermodenitrificans]; 0.64 mM for 4-nitrophenyl butyrate (at pH 7.5 and 55°C) [Geobacillus thermodenitrificans]; 0.97 mM for 4-nitrophenyl acetate (at pH 7.5 and 55°C) [Geobacillus thermodenitrificans]
kcat: 1.24 s-1 for 4-nitrophenyl caprylate (at pH 7.5 and 55°C) [Geobacillus thermodenitrificans]; 3.03 s-1 for 4-nitrophenyl butyrate (at pH 7.5 and 55°C) [Geobacillus thermodenitrificans]; 6.8 s-1 for 4-nitrophenyl acetate (at pH 7.5 and 55°C) [Geobacillus thermodenitrificans]
kcat/KM: 4.73 mM-1 s-1 for 4-nitrophenyl butyrate (at pH 7.5 and 55°C) [Geobacillus thermodenitrificans]; 7.01 mM-1 s-1 for 4-nitrophenyl acetate (at pH 7.5 and 55°C) [Geobacillus thermodenitrificans]; 248 mM-1 s-1 for 4-nitrophenyl caprylate (at pH 7.5 and 55°C) [Geobacillus thermodenitrificans]
Subunits: monomer (1 * 30000, SDS-PAGE) [Geobacillus thermodenitrificans]; monomer (1 * 25940, calculated from amino acid sequence) [Geobacillus thermodenitrificans]
Molecular weight: 26000 Da (gel filtration) [Geobacillus thermodenitrificans]
pH range: 7-8.5 (the enzyme is active in the pH range 7.0-8.5) [Geobacillus thermodenitrificans]
Temperature optimum: 60 °C [Geobacillus thermodenitrificans]
Thermal stability: 55-65 °C (the enzyme is 100% stable when incubated for 16 h at 55°C. About 20% residual activity is observed after 5 min at 65°C) [Geobacillus thermodenitrificans]
Cloning: expressed in Escherichia coli BL21 Star (DE3) One Shot cells [Geobacillus thermodenitrificans]
Purification: His Trap column chromatography, Ni-TED 1000 column chromatography, and Superdex 75 gel filtration [Geobacillus thermodenitrificans]

Lin, H.; Fischbach, M.; Liu, D.; Walsh, C. In vitro characterization of salmochelin and enterobactin trilactone hydrolases IroD, IroE, and Fes (2005), J. Am. Chem. Soc., 127, 11075-11084 .
Organisms: Escherichia coli, Escherichia coli CFT073
Substrates and products: diglucosyl-enterobactin + H2O -> diglucosyl-(2,3-dihydroxybenzoylserine)3 (poor substrate) [Escherichia coli, Escherichia coli CFT073]; enterobactin + H2O -> N-(2,3-dihydroxybenzoyl)-L-serine trimer [Escherichia coli, Escherichia coli CFT073]; iron(III)-enterobactin + H2O -> iron(III)-N-(2,3-dihydroxybenzoyl)-L-serine trimer complex + N-(2,3-dihydroxybenzoyl)-L-serine (highest catalytic efficiency) [Escherichia coli, Escherichia coli CFT073]; iron(III)-monoglucosyl-enterobactin + H2O -> ? [Escherichia coli]; monoglucosyl-enterobactin + H2O -> monoglucosyl-(2,3-dihydroxybenzoylserine)3 [Escherichia coli, Escherichia coli CFT073]; no activity with triglucosyl-enterobactin, iron(III)-N-(2,3-dihydroxybenzoyl)-L-serine dimer complex and iron(III)-N-(2,3-dihydroxybenzoyl)-L-serine trimer complex [Escherichia coli, Escherichia coli CFT073]
KM: 0.00029 mM for iron(III)-monoglucosyl-enterobactin (at pH 7.5 and 23°C) [Escherichia coli]; 0.001 mM for iron(III)-enterobactin (at pH 7.5 and 23°C) [Escherichia coli]; 0.1 mM for monoglucosyl-enterobactin (at pH 7.5 and 23°C) [Escherichia coli]; 0.13 mM for enterobactin (at pH 7.5 and 23°C) [Escherichia coli]; 0.13 mM for diglucosyl-enterobactin (at pH 7.5 and 23°C) [Escherichia coli]
kcat: 0.023 s-1 for iron(III)-monoglucosyl-enterobactin (at pH 7.5 and 23°C) [Escherichia coli]; 0.15 s-1 for iron(III)-enterobactin (at pH 7.5 and 23°C) [Escherichia coli]; 1.3 s-1 for diglucosyl-enterobactin (at pH 7.5 and 23°C) [Escherichia coli]; 8.67 s-1 for enterobactin (at pH 7.5 and 23°C) [Escherichia coli]; 14.17 s-1 for monoglucosyl-enterobactin (at pH 7.5 and 23°C) [Escherichia coli]
kcat/KM: 10 mM-1 s-1 for diglucosyl-enterobactin (at pH 7.5 and 23°C) [Escherichia coli]; 66.7 mM-1 s-1 for enterobactin (at pH 7.5 and 23°C) [Escherichia coli]; 80 mM-1 s-1 for iron(III)-monoglucosyl-enterobactin (at pH 7.5 and 23°C) [Escherichia coli]; 141.7 mM-1 s-1 for monoglucosyl-enterobactin (at pH 7.5 and 23°C) [Escherichia coli]; 1500 mM-1 s-1 for iron(III)-enterobactin (at pH 7.5 and 23°C) [Escherichia coli]
Subunits: x * 45000, SDS-PAGE [Escherichia coli]; x * 43000, calculated from amino acid sequence [Escherichia coli]
Cloning: expressed in Escherichia coli BL21(DE3) cells [Escherichia coli]
Purification: Ni-NTA column chromatography, Mono Q column chromatography, and Superdex S200 gel filtration [Escherichia coli]

Rauscher, L.; Expert, D.; Matzanke, B.F.; Trautwein, A.X. Chrysobactin-dependent iron acquisition in Erwinia chrysanthemi. Functional study of a homolog of the Escherichia coli ferric enterobactin esterase (2002), J. Biol. Chem., 277, 2385-2395 .
Organisms: Dickeya chrysanthemi, Dickeya chrysanthemi 3937
Substrates and products: iron(III)-chrysobactin + H2O -> ? [Dickeya chrysanthemi, Dickeya chrysanthemi 3937]; iron(III)-enterobactin + H2O -> iron(III)-N-(2,3-dihydroxybenzoyl)-L-serine trimer complex + N-(2,3-dihydroxybenzoyl)-L-serine (the specific enzymatic activity is 10times lower than that found for the hydrolysis of ferric chrysobactin under the same conditions) [Dickeya chrysanthemi, Dickeya chrysanthemi 3937]
Function: malfunction (enzyme mutations affects iron acquisition from chrysobactin in Erwinia chrysanthemi) [Dickeya chrysanthemi]

Zeng, X.; Mo, Y.; Xu, F.; Lin, J. Identification and characterization of a periplasmic trilactone esterase, Cee, revealed unique features of ferric enterobactin acquisition in Campylobacter (2013), Mol. Microbiol., 87, 594-608 .
Organisms: Campylobacter jejuni, Campylobacter jejuni ATCC 33560
Substrates and products: iron(III)-enterobactin + 3 H2O -> iron(III)-N-(2,3-dihydroxybenzoyl)-L-serine complex + 2 N-(2,3-dihydroxybenzoyl)-L-serine (overall reaction with high efficiency) [Campylobacter jejuni, Campylobacter jejuni ATCC 33560]; iron(III)-enterobactin + H2O -> iron(III)-N-(2,3-dihydroxybenzoyl)-L-serine trimer complex + N-(2,3-dihydroxybenzoyl)-L-serine [Campylobacter jejuni, Campylobacter jejuni ATCC 33560]; iron(III)-N-(2,3-dihydroxybenzoyl)-L-serine dimer complex + H2O -> iron(III)-N-(2,3-dihydroxybenzoyl)-L-serine complex + N-(2,3-dihydroxybenzoyl)-L-serine [Campylobacter jejuni, Campylobacter jejuni ATCC 33560]; iron(III)-N-(2,3-dihydroxybenzoyl)-L-serine trimer complex + H2O -> iron(III)-N-(2,3-dihydroxybenzoyl)-L-serine dimer complex + N-(2,3-dihydroxybenzoyl)-L-serine [Campylobacter jejuni, Campylobacter jejuni ATCC 33560]
Function: metabolism (the enzyme is not only essential for CfrB-dependent ferric enterobactin acquisition but also involved in CfrA-dependent pathway) [Campylobacter jejuni]
Localisation: periplasm [Campylobacter jejuni]
Subunits: x * 29000, SDS-PAGE [Campylobacter jejuni]
Cloning: expressed in Escherichia coli [Campylobacter jejuni]

Enzyme: EC 3.1.1.108: iron(III)-enterobactin esterase.
Perraud 2018, Names used: pfeE
OBrien 1971, Names used: enterochelin esterase
Greenwood 1978, Names used: enterochelin esterase
Winkelmann 1994, Names used: enterobactin esterase; Fes
Curci 2019, Protein: A0A1W6VPA7 [Geobacillus thermodenitrificans, Geobacillus thermodenitrificans NG80-2]
Curci 2019, Names used: EstGtA3 [Geobacillus thermodenitrificans]; GTNG_0744 [Geobacillus thermodenitrificans]
Lin 2005, Names used: ferric Ent esterase [Escherichia coli]; Fes [Escherichia coli]
Rauscher 2002, Protein: fes (O51900) [Dickeya chrysanthemi, Dickeya chrysanthemi 3937]
Rauscher 2002, Names used: cbsH [Dickeya chrysanthemi]
Zeng 2013, Names used: Cee [Campylobacter jejuni]; Cj1376 [Campylobacter jejuni]; Ent trilactone esterase [Campylobacter jejuni]; enterobactin esterase [Campylobacter jejuni]